Relations of Homo sapiens EDC4 in Comparative Toxicogenomics Database, through Pathway Commons
This database curates links between chemicals and genes. Its gene-to-gene pairs are inferred by rule, often only because both genes are linked to the same chemical, so the cited papers may not show a direct effect.

EDC4 has its state changed by OGA.
EDC4 is affected by 2-methylcholine [PMID 21179406]; 2-palmitoylglycerol [PMID 37199045]; CGP 52608 [PMID 28238834]; FR900359 [PMID 37730182]; aflatoxin B1 [PMID 27153756]; benzo[a]pyrene [PMID 27901495]; bisphenol A [PMID 29275510]; caffeine [PMID 35688186]; clozapine [PMID 34122009]; coumarin [PMID 35688186]; diazinon [PMID 22964155]; enzyme inhibitor [PMID 23301498]; fulvestrant [PMID 31601247]; genistein [PMID 16705744]; ivermectin [PMID 32959892]; leflunomide [PMID 28988120]; perfluorooctanoic acid [PMID 26879310]; ribonucleotide; sodium arsenite [PMID 34032870].
EDC4 is in a complex with RORA.